Ortholog: aliphatic aldoxime dehydratase
KEGG ortholog K13028
Symbol: oxdA
EC: 4.8.1.2

## Reactions catalysed
* Aliphatic aldoxime <=> Aliphatic nitrile + H2O (R02827)

## Functional classification
* KEGG Orthology (KO) > Not Included in Pathway or Brite > Unclassified: metabolism > Enzymes with EC numbers
* Enzymes > 4. Lyases > 4.8  Nitrogen-oxygen lyases > 4.8.1  Hydro-lyases > 4.8.1.2  aliphatic aldoxime dehydratase

## Cross-references
* GO: 0034013

## References
* Oinuma K et al. Novel aldoxime dehydratase involved in carbon-nitrogen triple bond synthesis of Pseudomonas chlororaphis B23. Sequencing, gene expression, purification, and characterization. J Biol Chem 278:29600-8 (2003) doi:10.1074/jbc.M211832200
